PVRIG (PVR related immunoglobulin domain containing)
Homo sapiens, PhosphoSitePlus regulatory sites

Protein type: Membrane protein, integral; Membrane protein, multi-pass
UniProt: Q6DKI7

Modified sites with a known effect (1):
- Y233 phosphorylation: QAALHVPyATINTSC | function: molecular association, regulation | protein binding: SHP-2 (induced); SHP-1 (induced) | PMID 26755705
